Nitrotoluene degradation
KEGG reference pathway map00633
Class: Metabolism > Xenobiotics biodegradation and metabolism

## Reactions
Trinitrotoluene => 4-Hydroxylamino-2,6-dinitrotoluene. Reaction R08014: Trinitrotoluene + 2 NADPH + 2 H+ <=> 4-Hydroxylamino-2,6-dinitrotoluene + 2 NADP+ + H2O [EC 1.-.-.-]. Catalysed by nitroreductase (nfsA, K10678); nitroreductase / dihydropteridine reductase (nfnB, nfsB, K10679); N-ethylmaleimide reductase (nemA, K10680). Genes: E. coli nfsA, nfsB, nemA.
4-Hydroxylamino-2,6-dinitrotoluene => 2,4-Dihydroxylamino-6-nitrotoluene. Reaction R08015: 4-Hydroxylamino-2,6-dinitrotoluene + 2 NADPH + 2 H+ <=> 2,4-Dihydroxylamino-6-nitrotoluene + 2 NADP+ + H2O [EC 1.7.1.-].
2,4-Dihydroxylamino-6-nitrotoluene => 4-Amino-2-hydroxylamino-6-nitrotoluene. Reaction R08016: 2,4-Dihydroxylamino-6-nitrotoluene + NADPH + H+ <=> 4-Amino-2-hydroxylamino-6-nitrotoluene + NADP+ + H2O [EC 1.7.1.-].
Reaction R08049: 4-Amino-2-hydroxylamino-6-nitrotoluene <=> 2,4-Diamino-6-nitrotoluene.
Reaction R08027: 2,4-Diamino-6-nitrotoluene <=> 2,4,6-Triaminotoluene.
Reaction R08040: 2,4,6-Triaminotoluene <=> 2,4,6-Trihydroxytoluene.
Reaction R08041: 2,4,6-Trihydroxytoluene <=> 4-Cresol.
Reaction R08034: 2,4-Diamino-6-nitrotoluene <=> 2,4-Diamino-6-hydroxylaminotoluene [EC 1.12.99.6, 1.2.7.1, 1.2.7.4]. Catalysed by pyruvate ferredoxin oxidoreductase alpha subunit (porA, K00169); pyruvate ferredoxin oxidoreductase beta subunit (porB, K00170); pyruvate ferredoxin oxidoreductase delta subunit (porD, K00171); pyruvate ferredoxin oxidoreductase gamma subunit (porC, porG, K00172); 2-oxoisovalerate/pyruvate ferredoxin oxidoreductase gamma subunit (vorG, porG, K00189); anaerobic carbon-monoxide dehydrogenase iron sulfur subunit (cooF, K00196); anaerobic carbon-monoxide dehydrogenase catalytic subunit (cooS, acsA, K00198); hydrogenase large subunit (hyaB, hybC, K06281); hydrogenase small subunit (hyaA, hybO, K06282); uptake hydrogenase small subunit (hupU, K23548); uptake hydrogenase large subunit (hupV, K23549). Genes: E. coli hyaB, hybC, hyaA, hybO.
Reaction R08035: 2,4-Diamino-6-hydroxylaminotoluene <=> 2,4,6-Triaminotoluene [EC 1.8.1.22]. Catalysed by dissimilatory sulfite reductase alpha subunit (dsrA, K11180); dissimilatory sulfite reductase beta subunit (dsrB, K11181); dissimilatory sulfite reductase flavoprotein subunit (dsrL, K27196).
2,4-Diamino-6-nitrotoluene => 4-Acetamido-2-amino-6-nitrotoluene. Reaction R08036: 2,4-Diamino-6-nitrotoluene + Acetyl-CoA <=> 4-Acetamido-2-amino-6-nitrotoluene + CoA [EC 2.3.1.5]. Catalysed by arylamine N-acetyltransferase (nat, K00622). Genes: human NAT2, NAT1.
Reaction R08048: 2,4-Dihydroxylamino-6-nitrotoluene <=> 2-Amino-5-hydroxyl-4-hydroxylamino-6-nitrotoluene.
4-Hydroxylamino-2,6-dinitrotoluene => 4-Amino-2,6-dinitrotoluene. Reaction R08018: 4-Hydroxylamino-2,6-dinitrotoluene + NADH + H+ <=> 4-Amino-2,6-dinitrotoluene + NAD+ + H2O [EC 1.7.1.-].
4-Amino-2,6-dinitrotoluene => 2,4-Diamino-6-nitrotoluene. Reaction R08046: 4-Amino-2,6-dinitrotoluene + 3 NADH + 3 H+ <=> 2,4-Diamino-6-nitrotoluene + 3 NAD+ + 2 H2O [EC 1.7.1.-].
4-Amino-2,6-dinitrotoluene => 4-Amino-2-hydroxylamino-6-nitrotoluene. Reaction R08047: 4-Amino-2,6-dinitrotoluene + 2 NADH + 2 H+ <=> 4-Amino-2-hydroxylamino-6-nitrotoluene + 2 NAD+ + H2O [EC 1.7.1.-].
4-Hydroxylamino-2,6-dinitrotoluene => 4-Amino-2,6-dinitrotoluene. Reaction R08019: 4-Hydroxylamino-2,6-dinitrotoluene + NADPH + H+ <=> 4-Amino-2,6-dinitrotoluene + NADP+ + H2O [EC 1.7.1.-].
4-Hydroxylamino-2,6-dinitrotoluene => 2,2',6,6'-Tetranitro-4,4'-azoxytoluene. Reaction R08020: 4 4-Hydroxylamino-2,6-dinitrotoluene + Oxygen <=> 2 2,2',6,6'-Tetranitro-4,4'-azoxytoluene + 4 H2O. Non-enzymatic.
2-Hydroxylamino-4,6-dinitrotoluene + 4-Hydroxylamino-2,6-dinitrotoluene => 2,4',6,6'-Tetranitro-2',4-azoxytoluene. Reaction R08037: 2 4-Hydroxylamino-2,6-dinitrotoluene + 2 2-Hydroxylamino-4,6-dinitrotoluene + Oxygen <=> 2 2,4',6,6'-Tetranitro-2',4-azoxytoluene + 4 H2O.
Trinitrotoluene => 4-Hydroxylamino-2,6-dinitrotoluene. Reaction R08017: Trinitrotoluene + 2 NADH + 2 H+ <=> 4-Hydroxylamino-2,6-dinitrotoluene + 2 NAD+ + H2O [EC 1.-.-.-]. Catalysed by nitroreductase (nfsA, K10678); nitroreductase / dihydropteridine reductase (nfnB, nfsB, K10679); N-ethylmaleimide reductase (nemA, K10680). Genes: E. coli nfsA, nfsB, nemA.
Trinitrotoluene => 2-Hydroxylamino-4,6-dinitrotoluene. Reaction R08042: Trinitrotoluene + 2 NADH + 2 H+ <=> 2-Hydroxylamino-4,6-dinitrotoluene + 2 NAD+ + H2O [EC 1.-.-.-]. Catalysed by nitroreductase (nfsA, K10678); nitroreductase / dihydropteridine reductase (nfnB, nfsB, K10679); N-ethylmaleimide reductase (nemA, K10680). Genes: E. coli nfsA, nfsB, nemA.
2-Hydroxylamino-4,6-dinitrotoluene => 4,4',6,6'-Tetranitro-2,2'-azoxytoluene. Reaction R08038: 4 2-Hydroxylamino-4,6-dinitrotoluene + Oxygen <=> 2 4,4',6,6'-Tetranitro-2,2'-azoxytoluene + 4 H2O.
2-Hydroxylamino-4,6-dinitrotoluene => 2-Amino-4,6-dinitrotoluene. Reaction R08043: 2-Hydroxylamino-4,6-dinitrotoluene + NADH + H+ <=> 2-Amino-4,6-dinitrotoluene + NAD+ + H2O [EC 1.7.1.-].
Reaction R08033: 2-Amino-4,6-dinitrotoluene <=> 2-Amino-4-nitrotoluene.
2-Amino-4-nitrotoluene => 2,4-Diaminotoluene. Reaction R09230: 2-Amino-4-nitrotoluene + 3 NADH + 3 H+ <=> 2,4-Diaminotoluene + 3 NAD+ + 2 H2O [EC 1.7.1.-].
2-Amino-4-nitrotoluene => 2,4-Diaminotoluene. Reaction R09240: 2-Amino-4-nitrotoluene + 3 NADPH + 3 H+ <=> 2,4-Diaminotoluene + 3 NADP+ + 2 H2O [EC 1.7.1.-].
2-Amino-4,6-dinitrotoluene => 2,6-Diamino-4-nitrotoluene. Reaction R08044: 2-Amino-4,6-dinitrotoluene + 3 NADH + 3 H+ <=> 2,6-Diamino-4-nitrotoluene + 3 NAD+ + 2 H2O [EC 1.7.1.-].
Reaction R08030: 2,6-Diamino-4-nitrotoluene <=> 2,4,6-Triaminotoluene.
2-Amino-4,6-dinitrotoluene => 2,4-Diamino-6-nitrotoluene. Reaction R08045: 2-Amino-4,6-dinitrotoluene + 3 NADH + 3 H+ <=> 2,4-Diamino-6-nitrotoluene + 3 NAD+ + 2 H2O [EC 1.7.1.-].
2,4-Dinitrotoluene => 2-Amino-4-nitrotoluene. Reaction R09231: 2,4-Dinitrotoluene + 3 NADH + 3 H+ <=> 2-Amino-4-nitrotoluene + 3 NAD+ + 2 H2O [EC 1.7.1.-].
2,4-Dinitrotoluene => 4-Amino-2-nitrotoluene. Reaction R09232: 2,4-Dinitrotoluene + 3 NADH + 3 H+ <=> 4-Amino-2-nitrotoluene + 3 NAD+ + 2 H2O [EC 1.7.1.-].
4-Amino-2-nitrotoluene => 2,4-Diaminotoluene. Reaction R09235: 4-Amino-2-nitrotoluene + 3 NADH + 3 H+ <=> 2,4-Diaminotoluene + 3 NAD+ + 2 H2O [EC 1.7.1.-].
4-Amino-2-nitrotoluene => 2,4-Diaminotoluene. Reaction R09243: 4-Amino-2-nitrotoluene + 3 NADPH + 3 H+ <=> 2,4-Diaminotoluene + 3 NADP+ + 2 H2O [EC 1.7.1.-].
2,4-Dinitrotoluene => 4-Methyl-5-nitrocatechol. Reaction R09233: 2,4-Dinitrotoluene + NADH + Oxygen + H+ <=> 4-Methyl-5-nitrocatechol + NAD+ + Nitrite [EC 1.14.12.24]. Catalysed by naphthalene 1,2-dioxygenase ferredoxin component (nahAb, nagAb, K14578); naphthalene 1,2-dioxygenase subunit alpha (nahAc, ndoB, K14579); naphthalene 1,2-dioxygenase subunit beta (nahAd, ndoC, K14580); naphthalene 1,2-dioxygenase ferredoxin reductase component (nahAa, nagAa, K14581).
4-Methyl-5-nitrocatechol => 2-Hydroxy-5-methylquinone. Reaction R09234: 4-Methyl-5-nitrocatechol + NADPH + Oxygen + H+ <=> 2-Hydroxy-5-methylquinone + NADP+ + Nitrite + H2O [EC 1.14.13.210]. Catalysed by 4-methyl-5-nitrocatechol 5-monooxygenase (dntB, K21683).
2-Hydroxy-5-methylquinone => 2,4,5-Trihydroxytoluene. Reaction R09236: 2-Hydroxy-5-methylquinone + NADH + H+ <=> 2,4,5-Trihydroxytoluene + NAD+ [EC 1.1.1.-].
2,4,5-Trihydroxytoluene => cis,cis-2,4-Dihydroxy-5-methyl-6-oxo-2,4-hexadienoate. Reaction R09237: 2,4,5-Trihydroxytoluene + Oxygen <=> cis,cis-2,4-Dihydroxy-5-methyl-6-oxo-2,4-hexadienoate [EC 1.13.11.-].
cis,cis-2,4-Dihydroxy-5-methyl-6-oxo-2,4-hexadienoate => (S)-Methylmalonate semialdehyde. Reaction R09238: cis,cis-2,4-Dihydroxy-5-methyl-6-oxo-2,4-hexadienoate + H2O <=> (S)-Methylmalonate semialdehyde + Pyruvate [EC 3.7.1.-].
4-Methyl-5-nitrocatechol => 2-Hydroxy-5-methylquinone. Reaction R11150: 4-Methyl-5-nitrocatechol + NADH + Oxygen + H+ <=> 2-Hydroxy-5-methylquinone + NAD+ + Nitrite + H2O [EC 1.14.13.210]. Catalysed by 4-methyl-5-nitrocatechol 5-monooxygenase (dntB, K21683).
2,4-Dinitrotoluene => 2-Amino-4-nitrotoluene. Reaction R09241: 2,4-Dinitrotoluene + 3 NADPH + 3 H+ <=> 2-Amino-4-nitrotoluene + 3 NADP+ + 2 H2O [EC 1.7.1.-].
2,4-Dinitrotoluene => 4-Amino-2-nitrotoluene. Reaction R09242: 2,4-Dinitrotoluene + 3 NADPH + 3 H+ <=> 4-Amino-2-nitrotoluene + 3 NADP+ + 2 H2O [EC 1.7.1.-].

## Related pathways
Valine, leucine and isoleucine degradation (map00280)
Toluene degradation (map00623)

## Cross-references
UMBBD: tnt tnt2 dnt
GO: 0046260

## References
Esteve-Nunez A and Ramos JL. Metabolism of 2,4,6-trinitrotoluene by Pseudomonas sp. JLR11. Environ Sci Tech 32:3802-3808 (1998) doi:10.1021/es9803308
Gilcrease PC and Murphy VG. Bioconversion of 2,4-diamino-6-nitrotoluene to a novel metabolite under anoxic and aerobic conditions. Appl Environ Microbiol 61:4209-14 (1995) PMID:8534088
Esteve-Nunez A et al. Biological degradation of 2,4,6-trinitrotoluene. Microbiol Mol Biol Rev 65:335-52, table of contents (2001) doi:10.1128/MMBR.65.3.335-352.2001
Fleischmann TJ et al. Anaerobic transformation of 2,4,6-TNT by bovine ruminal microbes. Biochem Biophys Res Commun 314:957-63 (2004) doi:10.1016/j.bbrc.2003.12.193
Borch T and Gerlach R. Use of reversed-phase high-performance liquid chromatography-diode array detection for complete separation of 2,4,6-trinitrotoluene metabolites and EPA Method 8330 explosives: influence of temperature and an ion-pair reagent. J Chromatogr A 1022:83-94 (2004) doi:10.1016/j.chroma.2003.09.067
Yin H et al. Reductive transformation of TNT by Escherichia coli: pathway description. Appl Microbiol Biotechnol 67:397-404 (2005) doi:10.1007/s00253-004-1736-x
Kutty R and Bennett GN. Biochemical characterization of trinitrotoluene transforming oxygen-insensitive nitroreductases from Clostridium acetobutylicum ATCC 824. Arch Microbiol 184:158-67 (2005) doi:10.1007/s00203-005-0036-x
Fiorella PD and Spain JC. Transformation of 2,4,6-Trinitrotoluene by Pseudomonas pseudoalcaligenes JS52. Appl Environ Microbiol 63:2007-2015 (1997) doi:10.1128/AEM.63.5.2007-2015.1997
Gonzalez-Perez MM et al. Escherichia coli has multiple enzymes that attack TNT and release nitrogen for growth. Environ Microbiol 9:1535-40 (2007) doi:10.1111/j.1462-2920.2007.01272.x
Noguera DR and Freedman DL. Reduction and Acetylation of 2,4-Dinitrotoluene by a Pseudomonas aeruginosa Strain. Appl Environ Microbiol 62:2257-63 (1996) doi:10.1128/AEM.62.7.2257-2263.1996
Haigler BE et al. Biochemical and genetic evidence for meta-ring cleavage of 2,4, 5-trihydroxytoluene in Burkholderia sp. strain DNT. J Bacteriol 181:965-72 (1999) PMID:9922262
Johnson GR et al. Origins of the 2,4-dinitrotoluene pathway. J Bacteriol 184:4219-32 (2002) doi:10.1128/JB.184.15.4219-4232.2002
PubMed ids linked to this entry: 11527999, 12107140, 14751225, 14753774, 15490158, 16187099, 16535348, 16535610, 17504490, 8534088, 9922262
